Olfr1153 (MGI:MGI:3030987)
Organism: Mus musculus
Type: Gene Ontology causal activity model

Annotated activities:
- Or5w20 acts causally upstream of or within G protein-coupled receptor signaling pathway [PMID 14611657]
- Or5w20 acts causally upstream of or within sensory perception of smell [PMID 14611657]
- Or5w20 has olfactory receptor activity [PMID 14611657]
Other statements:
- Or5w20 (located in membrane) [PMID 14611657]